Pathway figure: Genes of complexes coding for the mitochondrial oxidative phosphorylation and tricarboxylic acid cycle (TCA)
Paper: Effect of Aging on Mitochondrial Energetics in the Human Atria. Larisa Emelyanova, et al. J Gerontol A Biol Sci Med Sci. 2018 Apr;73(5):608-616. PMC5905598, F4
Candidate Homo sapiens genes, from OCR of the figure and alias matching: C2, NDUFA6, NDUFA9, NDUFB5, TIMMDC1, NDUFB8, NDUFS2, COQ3, NNT, SDHD, FH, MDH2, CS, ME2, IDH2

Caption: Schematic representation of genes of complexes coding for the mitochondrial oxidative phosphorylation and tricarboxylic acid cycle (TCA). Genes coding for subunits of the electron transport chain (C I–IV), F0F1 ATP synthase (C V) and TCA that are significantly downregulated in the aging atria are colored green, while subunits not altered with aging are shown in gray. None of the genes coding for subunits of the oxidative phosphorylation pathway were upregulated in the aged hearts. NDUFA6, NADH dehydrogenase (ubiquinone) 1 alpha subcomplex, 6.; NDUFA9, NADH dehydrogenase (ubiquinone) 1 alpha subcomplex, 9; NDUFB5, NADH dehydrogenase (ubiquinone) 1 beta subcomplex, 5; NDUFB8, NADH dehydrogenase (ubiquinone) 1 beta subcomplex, 8; NDUFS2, NADH dehydrogenase (ubiquinone) 1 beta subcomplex, 2; TIMMDC1, complex I assembly factor TIMMDC1; SDHD, succinate dehydrogenase complex, subunit D; COQ9, coenzyme Q9 homolog (S. cerevisiae); NNT, nicotinamide nucleotide transhydrogenase; Core2, ubiquinol-cytochrome c reductase core protein 2; Cyt b, cytochrome b5 reductase 4; VIIa2, cytochrome c oxidase subunit VIIa polypeptide 2 like; c, ATP synthase, mitochondrial F0 complex, subunit c, isoform 1; FH, fumarate hydratase; MDH2, malate dehydrogenase 2; CS, citrate synthase; ME2, malic enzyme 2, NAD(+)-dependent, mitochondrial; PDHA1, pyruvate dehydrogenase (lipoamide) alpha 1; IDH2, isocitrate dehydrogenase 2 (NADP+), mitochondrial; ACO2, aconitase 2, mitochondrial; AKGDH, alpha-ketoglutarate dehydrogenase; SUCLG, succinyl-CoA ligase, subunit alpha; IMS, inner mitochondrial space; IMM, inner mitochondrial membrane; MM, mitochondrial matrix.
